NEB: pathway-derived functional interactions
Reactome functional interaction network. Organism: Homo sapiens.

NEB is acted on by [catalysis, same complex, shared input] MYH3, MYH6, MYH8, MYL1, MYL2, MYL3, MYL4.
NEB is functionally linked, without direction, to [same complex] ACTN2, ACTN3, DES, DMD, MYBPC1, MYBPC2, MYBPC3, TCAP, TMOD1, TNNC1, TNNC2, TNNI1, TNNI2, TNNI3, TNNT1, TNNT2, TNNT3, TPM1, TPM2, TPM3, TPM4, TTN, VIM.